LPAR4
Type: protein
Organism: Homo sapiens
Identifier: Q99677
Protein name: Lysophosphatidic acid receptor 4

Curated causal relations that act on it:
- lysophosphatidic acid (small molecule) up-regulates the activity of LPAR4 by chemical activation.
  Evidence (PMID 31160049; Homo sapiens; Ligand-GPCR dataset): Here we systematically quantified ligand-induced interactions between 148 GPCRs and all 11 unique G alpha subunit C-termini. For each receptor, we probed chimeric G alpha subunit activation via a transforming growth factor-alpha (TGF alpha) shedding response in HEK293 cells lacking endogenous Gq/11- and G12/13- signaling.   We defined positive coupling if any member of the subfamily scored LogRAi ≥ -1 and negative coupling if all of the members scored LogRAi < -1 (Figure 3A-B). ROC analysis gives AUC = 0.78 (Figure S4A) when considering high-confidence known coupling data and suggested a threshold of LogRAi ≥ -1.0 for defining true couplings.   The score associated to this interaction has a LogRAi ≥ -1.0.